Pathway figure: Functional roles of the arenavirus Z protein in the viral life cycle
Paper: Multifunctional Nature of the Arenavirus RING Finger Protein Z. Sarah Katharina Fehling, et al. Viruses. 2012 Nov;4(11):2973-3011. PMC3509680, F3
Candidate Homo sapiens genes, from OCR of the figure and alias matching: PML, EIF4E, IRF3

Caption: Functional roles of the arenavirus Z protein in the viral life cycle. Regulation of viral RNA synthesis. Transcription and replication of arenaviruses takes place in the host cell cytoplasm. Z protein regulates these processes through interaction with the viral polymerase. Orchestration of viral assembly and budding. Z protein drives particle release at the plasma membrane. Through interaction with GP and viral RNPs, Z mediates their incorporation into nascent virions. Interaction with host cell proteins. Z protein interacts with several host cell factors, such as PML (promyelocytic leukemia protein), eIF4E (eukaryotic translation initiation factor 4E), PRH (proline-rich homeodomain protein), and ribosomal P proteins. The assumed biological effects of these interactions on arenavirus replication are discussed in the text. Interferon antagonism. Z proteins from various NW arenaviruses participate in IFN antagonism.While Z protein inhibits the activation of RIG-I-mediated downstream signalling pathway through direct interaction with RIG-I, NP, which is the main arenavirus interferon antagonist, causes a block in the IRF-3 activation pathway and prevents nuclear translocation of IRF-3.
